Organism: Mus musculus
Source: CORUM 5.0

Subunits:
- Agtr2
- Ntrk2

Complex: Agtr2-Ntrk2 complex